One lipid class (a kind of Globoside), from SwissLipids.
SMILES: [C@@H]1([C@@H]([C@H]([C@@H]([C@H](O1)CO)O[C@H]2[C@@H]([C@H]([C@H]([C@H](O2)CO)O[C@@H]3[C@@H]([C@H]([C@H]([C@H](O3)CO)O)O[C@@H]4[C@@H]([C@H]([C@H]([C@H](O4)CO)O)O[C@@H]5[C@@H]([C@H]([C@H]([C@H](O5)CO)O)O[C@@H]6[C@@H]([C@H]([C@H]([C@H](O6)CO)O)O)O)O)O)O)O)O)O)O)OC[C@@H]([C@@H](*)O)NC(=O)*

This is Globoside GalGalGalGb3Cer.